UBC13 (SGD:S000002499)
GO-CAM causal activity model. Organism: Saccharomyces cerevisiae S288C.

Annotated activities:
- UBC13 acts in protein targeting to vacuolar membrane [mutant phenotype: PMID 32265276]
- UBC13 acts in DNA damage tolerance [mutant phenotype: PMID 10089880]
- UBC13 acts in free ubiquitin chain polymerization [direct assay: PMID 19706603]
- UBC13 acts in protein polyubiquitination [direct assay: PMID 10089880]
- UBC13 has protein binding; input IPA1 [physical interaction: PMID 29519818]
Other statements:
- UBC13 (contributes to ubiquitin-protein transferase activity) [direct assay: PMID 10089880]
- UBC13 (located in cytoplasm) [direct assay: PMID 10880451]
- UBC13 (located in fungal-type vacuole membrane) [direct assay: PMID 32265276]
- UBC13 (located in nucleus) [direct assay: PMID 10880451]
- UBC13 (part of ubiquitin conjugating enzyme complex) [physical interaction: PMID 10089880]